MNXR114273: dimethylallyl-diphosphate:5,10-dihydrophenazine-1-carboxylate 9-dimethylallyltransferase

Reaction: diphosphate + 5,10-dihydro-9-dimethylallylphenazine 1-carboxylate = dimethylallyl diphosphate + 5,10-dihydrophenazine 1-carboxylate
Mass and charge balanced.
Compounds:
- diphosphate (MNXM11; chebi:33019), HO7P2, charge -3, SMILES [H]OP(=O)([O-])OP(=O)([O-])[O-]
- 5,10-dihydro-9-dimethylallylphenazine 1-carboxylate (MNXM146255; chebi:78313), C18H17N2O2, charge -1, SMILES CC(C)=CCC1=C2NC3=C(C(=O)[O-])C=CC=C3NC2=CC=C1
- dimethylallyl diphosphate (MNXM132; chebi:57623), C5H9O7P2, charge -3, SMILES CC(C)=CCOP(=O)([O-])OP(=O)([O-])[O-]
- 5,10-dihydrophenazine 1-carboxylate (MNXM37861; chebi:78312), C13H9N2O2, charge -1, SMILES O=C([O-])C1=C2NC3=CC=CC=C3NC2=CC=C1
EC numbers: 2.5.1.121 (5,10-dihydrophenazine-1-carboxylate 9-dimethylallyltransferase)

The same reaction in each source database:
- KEGG R10966 (dimethylallyl-diphosphate:5,10-dihydrophenazine-1-carboxylate 9-dimethylallyltransferase): Dimethylallyl diphosphate + 5,10-Dihydrophenazine-1-carboxylate <=> Diphosphate + 9-(Dimethylallyl)-5,10-dihydrophenazine-1-carboxylate
- MetaCyc RXN-15417: prenyl diphosphate + 5,10-dihydrophenazine-1-carboxylate => diphosphate + 9-prenyl-5,10-dihydrophenazine-1-carboxylate
- Rhea 41580: 5,10-dihydrophenazine 1-carboxylate + dimethylallyl diphosphate = 5,10-dihydro-9-dimethylallylphenazine 1-carboxylate + diphosphate
- ModelSEED rxn46260: DMAPP + 5,10-dihydro-phenazine-1-carboxylate = PPi + H+ + 5,10-dihydro-9-dimethylallylphenazine 1-carboxylate
